MNXR172994: reaction in the MetaNetX namespace

Reaction: Caffeoyl glucoside + UDP = UDP-alpha-D-glucose + caffeic acid
Not balanced or not checked.
Compounds:
- Caffeoyl glucoside (MNXM1100259; sabiorkM:31321)
- UDP (MNXM1102128; chebi:58223), C9H11N2O12P2, charge -3, SMILES O=C1C=CN([C@@H]2O[C@H](COP(=O)([O-])OP(=O)([O-])[O-])[C@@H](O)[C@H]2O)C(=O)N1
- UDP-alpha-D-glucose (MNXM1364019; chebi:58885), C15H22N2O17P2, charge -2, SMILES O=C1C=CN([C@@H]2O[C@H](COP(=O)([O-])OP(=O)([O-])O[C@H]3O[C@H](CO)[C@@H](O)[C@H](O)[C@H]3O)[C@@H](O)[C@H]2O)C(=O)N1
- caffeic acid (MNXM1370996; chebi:36281), C9H8O4, charge 0, SMILES O=C(O)C=CC1=CC(O)=C(O)C=C1
EC numbers: 2.4.1

The same reaction in each source database:
- SABIO-RK 15223: UDPglucose + Caffeate = UDP + Caffeoyl glucoside
